Pathway: selenocysteinyl-tRNA(Sec) biosynthesis
Organism: Maridesulfovibrio salexigens (strain ATCC 14822 / DSM 2638 / NCIMB 8403 / VKM B-1763) (Desulfovibrio salexigens)

Class: Aminoacyl-tRNA biosynthesis

Sub-pathway: L-seryl-tRNA(Sec) from L-serine and tRNA(Sec)
Step 1 of 1: Serine--tRNA ligase, gene serS (Desal_3376), UniProt C6BS43, EC 6.1.1.11
  tRNA(Ser) + L-serine + ATP = L-seryl-tRNA(Ser) + AMP + diphosphate + H(+) [RHEA:12292]
  tRNA(Sec) + L-serine + ATP = L-seryl-tRNA(Sec) + AMP + diphosphate + H(+) [RHEA:42580]
  Location: Cytoplasm
  Evidence for the pathway: by sequence model

Sub-pathway: selenocysteinyl-tRNA(Sec) from L-seryl-tRNA(Sec) (bacterial route)
Step 1 of 1: L-seryl-tRNA(Sec) selenium transferase, gene selA (Desal_2187), UniProt C6BW42, EC 2.9.1.1
  L-seryl-tRNA(Sec) + selenophosphate + H(+) = L-selenocysteinyl-tRNA(Sec) + phosphate [RHEA:22728]
  Cofactors: pyridoxal 5'-phosphate
  Location: Cytoplasm
  Function: Converts seryl-tRNA(Sec) to selenocysteinyl-tRNA(Sec) required for selenoprotein biosynthesis.
  Evidence for the pathway: by sequence model
